MNXR171522: reaction in the MetaNetX namespace

Reaction: L-methionyl-[protein] (MNXM1090455) + S-adenosyl-L-methionine (MNXM1363767) = S-methyl-L-methionyl-[protein] (MNXM1091123) + S-adenosyl-L-homocysteine (MNXM1102167)
Not balanced or not checked.
Compounds:
- L-methionyl-[protein] (MNXM1090455; rheaG:12313)
- S-adenosyl-L-methionine (MNXM1363767; chebi:59789), C15H23N6O5S, charge 1, SMILES C[S+](CC[C@H]([NH3+])C(=O)[O-])C[C@H]1O[C@@H](N2C=NC3=C2N=CN=C3N)[C@H](O)[C@@H]1O
- S-methyl-L-methionyl-[protein] (MNXM1091123; rheaG:15592)
- S-adenosyl-L-homocysteine (MNXM1102167; chebi:57856), C14H20N6O5S, charge 0, SMILES NC1=NC=NC2=C1N=CN2[C@@H]1O[C@H](CSCC[C@H]([NH3+])C(=O)[O-])[C@@H](O)[C@H]1O

The same reaction in each source database:
- Rhea 60560: L-methionyl-[protein] + S-adenosyl-L-methionine = S-methyl-L-methionyl-[protein] + S-adenosyl-L-homocysteine
